A drug

## Properties
  Formula: C9H11NO3
  Exact mass: 181.0739
  Mol weight: 181.19

## Efficacy
  Hemostatic, Vasoconstrictor, Adrenergic receptor agonist

## Targets
  ADRA1

## Pathways of the targets
  cGMP-PKG signaling pathway (hsa04022)
  Neuroactive ligand-receptor interaction (hsa04080)
  Vascular smooth muscle contraction (hsa04270)

## Class
  Cardiovascular agent
  DG01456  Adrenergic receptor agonist
  DG01450  alpha-Adrenergic receptor agonist
  DG01448  alpha1-Adrenergic receptor agonist
  DG01951  Catecholamine adrenergic receptor agonist

Name of this drug: Adrenalone (USAN/INN)
KEGG drug D02774

## Classification
  Anatomical Therapeutic Chemical (ATC) classification > A ALIMENTARY TRACT AND METABOLISM > A01 STOMATOLOGICAL PREPARATIONS > A01A STOMATOLOGICAL PREPARATIONS > A01AD Other agents for local oral treatment > A01AD06 Adrenalone
  Anatomical Therapeutic Chemical (ATC) classification > B BLOOD AND BLOOD FORMING ORGANS > B02 ANTIHEMORRHAGICS > B02B VITAMIN K AND OTHER HEMOSTATICS > B02BC Local hemostatics > B02BC05 Adrenalone
  Drug groups > Cardiovascular agent > DG01456  Adrenergic receptor agonist > DG01450  alpha-Adrenergic receptor agonist > DG01448  alpha1-Adrenergic receptor agonist > DG00016  Adrenalone
  Drug groups > Cardiovascular agent > DG01951  Catecholamine adrenergic receptor agonist > DG00016  Adrenalone
  Target-based classification of drugs > G Protein-coupled receptors > Rhodopsin family > Adrenaline > ADRA1

## Comment
  Catecholamine derivative
  ATC code: A01AD06 B02BC05
  Chemical structure group: DG00016

## Cross-references
  CAS: 99-45-6
  PubChem: 17396932
  LigandBox: D02774
  NIKKAJI: J4.970K
